Olfr693 (MGI:MGI:3030527)
Organism: Mus musculus
Type: Gene Ontology causal activity model

Annotated activities:
- Or2ag12 acts causally upstream of or within G protein-coupled receptor signaling pathway [sequence alignment: PMID 14611657]
- Or2ag12 acts causally upstream of or within sensory perception of smell [sequence alignment: PMID 14611657]
- Or2ag12 has olfactory receptor activity [sequence alignment: PMID 14611657]
Other statements:
- Or2ag12 (located in membrane) [sequence alignment: PMID 14611657]